# wingless-type MMTV integration site family, member 9A (WNT9A)
Organism: Homo sapiens

Receptors in cell-cell communication lists:
FZD 1-10: listed by Kirouac 2010